Activation, PTGS-1 (Prostaglandin-endoperoxide synthase 1)
Key event 1369, AOP-Wiki

Level of organisation: Molecular
Downstream events: Increase, platelet aggregation; Increase, mucosal blood flow; Increase, mucous; Increase, bicarbonate

Part of:
- Gastric ulcer formation (AOP 217, as key event)